# lipoate biosynthesis and incorporation (glycine cleavage system, yeast) (PWY-7381)

Organism: Pseudomonas aeruginosa PAO1
Source: PAMDB

## Proteins
lipoate synthase lipoic acid synthetase (lis, PA3996); Octanoyltransferase (lipB, PA3997)

## Metabolites
S-adenosyl-L-methionine; L-methionine; 5%27-deoxyadenosine; H+